Relations of Homo sapiens LRRC37BP1 in Comparative Toxicogenomics Database, through Pathway Commons
Gene-to-gene relations here were derived automatically, often by joining two papers through a shared chemical. They need not mean that one gene acts on the other.

LRRC37BP1 has its expression controlled by NOG [PMID 27188386].
LRRC37BP1 is affected by benzo[a]pyrene [PMID 27901495]; butan-1-ol [PMID 29432896]; butanal [PMID 26079696]; chloropicrin [PMID 26352163, 28476498]; dorsomorphin [PMID 27188386]; pentanal [PMID 26079696]; sunitinib [PMID 31533062]; temozolomide [PMID 31758290]; valproic acid [PMID 26272509, 27188386, 29154799].